MNXR204111: reaction in the MetaNetX namespace

Reaction: N'-acetylisoniazid [side 1] = N'-acetylisoniazid [side 2]
Mass and charge balanced. Transport between compartments.

The same reaction in each source database:
- VMH ACISNZDp: N-Acetylisoniazid [cytosol] => N-Acetylisoniazid [extracellular]
- VMH ACISNZDppp: N-Acetylisoniazid [cytosol] => N-Acetylisoniazid [periplasm]
- VMH ACISNZDtex: N-Acetylisoniazid [extracellular] => N-Acetylisoniazid [periplasm]
